SEED subsystem: Threonine degradation

Threonine can be degraded to several compounds: glycine, acetaldehyde, oxobutanoate. These pathways are combined in the subsystem

Overview:
Understanding of the pathway of threonine degradation towards glycine can be used to control and improve acetaldehyde production in fermented (dairy) products as acetaldehyde is the second co-product of threonine degradation by this route.L-Threonine acetaldehyde-lyase (threonine aldolase, TA) is a pyridoxal-5'-phosphate-dependent (PLP) enzyme that catalyzes conversion of L-threonine or L-allo-threonine to glycine and acetaldehyde in a secondary glycine biosynthetic pathway. Variation in the threonine binding pocket may explain preferences for L-allo-threonine versus L-threonine among TA family members (Biochemistry. 2002 Oct 1;41(39):11711-20).
Serine hydroxymethyltransferase, a pyridoxal phosphate-dependent enzyme, catalyses the interconversion of serine and glycine, both of which are major sources of one-carbon units necessary for the synthesis of purine, thymidylate, methionine, and so on. Threonine aldolase catalyzes the pyridoxal phosphate-dependent, reversible reaction between threonine and acetaldehyde plus glycine. No extensive studies have been carried out on threonine aldolase in animal tissues, and it has long been believed that serine hydroxymethyltransferase and threonine aldolase are the same, i.e. one entity. This is based on the finding that rabbit liver serine hydroxymethyltransferase possesses some threonine aldolase activity. Recently, however, many kinds of threonine aldolase and corresponding genes were isolated from micro-organisms, and these enzymes were shown to be distinct from serine hydroxymethyltransferase. The experiments with isolated hepatocytes and cell-free extracts from various animals revealed that threonine is degraded mainly through the pathway initiated by threonine 3-dehydrogenase, and there is little or no contribution by threonine aldolase. Thus, although serine hydroxymethyltransferase from some mammalian livers exhibits a low threonine aldolase activity, the two enzymes are distinct from each other and mammals lack the "genuine" threonine aldolase (Int J Biochem Cell Biol. 2000 Mar;32(3):289-301).
The pathway of threonine degradation towards oxobutanoate actually leads to byosinthesis of branched chain amino acids and has a biosynthetic (or amino acid salvage) significance.

Please, use listed subsets of roles to see how different pathways of threonine degradation are represented in different organisms.

Useful references:
http://www.pubmedcentral.gov/articlerender.fcgi?tool=pubmed&pubmedid=6413491
http://www.pubmedcentral.gov/articlerender.fcgi?tool=pubmed&pubmedid=355220

Variant code:
1.x-Pathway for Threonine Degradation towards glycine is present
2.x-Pathways for Threonine Degradation towards glycine and methylglyoxal are present
3-Only Threonine Degradation towards aminoacetate is posible
4-Only Threonine Degradation by Threonine dehydratase towards oxobutanoate is possible
5-Pathways for Threonine Degradation towards glycine and oxobutanoate (1 and 4 combination)are possible
6-Pathways for Threonine Degradation towards glycine, methylglyoxal and oxobutanoate (2,4)
7-Pathways for Threonine Degradation towards aminoacetate and oxobutanoate are possible




ScenarioInput CompoundsOutput CompoundsPaint on MapStatus in 240292.3



Glycine, serine and threonine metabolism (link to KEGG)Reactions not in Maps 
ReactionReactantsProductsIn ScenariosIn Organism